Reaction catalysed:
- tyramine + S-adenosyl-L-methionine = N-methyltyramine + S-adenosyl-L-homocysteine + H(+)
Rhea reactions: tyramine + S-adenosyl-L-methionine = N-methyltyramine + S-adenosyl-L-homocysteine + H(+) (RHEA:14865)
Pathways recorded on its proteins:
- Aromatic compound metabolism (2)
- Alkaloid biosynthesis (2)

Swiss-Prot proteins (2 in 1 organisms):
- Lophophora williamsii (Peyote) (Echinocactus williamsii): NMT1 (A0AA51VIL7), NMT (A0AA51VIL5)

This is EC 2.1.1.27, tyramine N-methyltransferase.
Class: Transferases (EC 2.-.-.-) > Transferring one-carbon groups (EC 2.1.-.-) > Methyltransferases (EC 2.1.1.-)
Comments:
- Has some activity on phenylethylamine analogs.
